A compound

Properties:
Formula: C19H21N5O2
Exact mass: 351.1695
Mol weight: 351.40

Name of this compound: Pirenzepine
KEGG compound C07508

Comment:
Same as: D08389

Cross-references:
CAS: 28797-61-7
PubChem: 9711
NIKKAJI: J20.030A
